Pathway: CTP biosynthesis via de novo pathway
Organism: Prochlorococcus marinus (strain MIT 9301)

Class: Pyrimidine metabolism

Sub-pathway: UDP from UMP (UMPK route)
Step 1 of 1: Uridylate kinase, gene pyrH (P9301_05481), UniProt A3PBP6, EC 2.7.4.22
  UMP + ATP = UDP + ADP [RHEA:24400]
  Regulation: Inhibited by UTP.
  Location: Cytoplasm
  Evidence for the pathway: by sequence model

Sub-pathway: CTP from UDP
Step 2 of 2: CTP synthase, gene pyrG (P9301_18801), UniProt A3PFH8, EC 6.3.4.2
  UTP + L-glutamine + ATP + H2O = CTP + L-glutamate + ADP + phosphate + 2 H(+) [RHEA:26426]
  L-glutamine + H2O = L-glutamate + NH4(+) [RHEA:15889]
  UTP + NH4(+) + ATP = CTP + ADP + phosphate + 2 H(+) [RHEA:16597]
  Regulation: Allosterically activated by GTP, when glutamine is the substrate; GTP has no effect on the reaction when ammonia is the substrate. The allosteric effector GTP functions by stabilizing the protein conformation that binds the tetrahedral intermediate(s) formed during glutamine hydrolysis. Inhibited by the product CTP, via allosteric rather than competitive inhibition.
  Function: Catalyzes the ATP-dependent amination of UTP to CTP with either L-glutamine or ammonia as the source of nitrogen. Regulates intracellular CTP levels through interactions with the four ribonucleotide triphosphates.
  Evidence for the pathway: by sequence model
